# TAC1a regulon

Organism: Candida auris B8441
Source: YEASTRACT+
Targets: 13 genes: 0 with DNA binding evidence, 13 with expression evidence, 0 with both
Sign: positive means that the factor raises the gene's expression

RT-PCR - wt vs TF mutant (indirect evidence; PMID 33619054). Strain IV.3. Condition: YEPD, 37.C  for 2 to 3 h. Genes negatively regulated (1):
B9J08_004452

RNA-seq analysis - TF Over-expression vs WT (indirect evidence; PMID 39297645). Strain JLY0017. Condition: Grown overnight in liquid YEPD (20 g/L bactopeptone, 10 g/L yeast extract, and 20 g/L glucose) under constant agitation (220  rpm) at at 37 °C adjusted to an optical density (OD) corresponding to approximately 0.75 × 10^7 cells/mL with an additional 3 h incubation. Overnight cultures were diluted 1:30 into Spider medium and grown at 37°C for 6 h. Transcription factor gene overexpression. Genes positively regulated (7):
TPK2, BCY1, CIS2, ERG3, FLO8, CYR1, SOD6

RNA-seq analysis - TF Over-expression vs WT (indirect evidence; PMID 39297645). Strain JLY0017. Condition: Grown overnight in liquid YEPD (20 g/L bactopeptone, 10 g/L yeast extract, and 20 g/L glucose) under constant agitation (220  rpm) at at 37 °C adjusted to an optical density (OD) corresponding to approximately 0.75 × 10^7 cells/mL with an additional 3 h incubation. Overnight cultures were diluted 1:30 into Spider medium and grown at 37°C for 6 h. Transcription factor gene overexpression. Genes negatively regulated (5):
MEC3, MEC1, RAD53, RAD51, PEA2

Systematic name: B9J08_004819
